An enzyme

Reaction:
* a phytoceramide + 2 ferrocytochrome b5 + O2 + 2 H+ = a (2'R)-2'-hydroxyphytoceramide + 2 ferricytochrome b5 + H2O

Reactions in KEGG:
* Phytoceramide + 2 Ferrocytochrome b5 + Oxygen + 2 H+ <=> (2'R)-2'-Hydroxyphytoceramide + 2 Ferricytochrome b5 + H2O (R11001)

Substrates:
* phytoceramide; ferrocytochrome b5; O2; H+

Products:
* (2'R)-2'-hydroxyphytoceramide; ferricytochrome b5; H2O

This enzyme is 4-hydroxysphinganine ceramide fatty acyl 2-hydroxylase.
EC 1.14.18.6
Class: Oxidoreductases > Acting on paired donors, with incorporation or reduction of molecular oxygen > With another compound as one donor, and incorporation of one atom of oxygen into the other donor
Systematic name: (4R)-4-hydroxysphinganine ceramide,ferrocytochrome-b5:oxygen oxidoreductase (fatty acyl 2-hydroxylating)
Also called: FA2H (gene name); SCS7 (gene name)

Comment:
* The enzyme, characterized from yeast and mammals, catalyses the hydroxylation of carbon 2 of long- or very-long-chain fatty acids attached to (4R)-4-hydroxysphinganine during de novo ceramide synthesis. The enzymes from yeast and from mammals contain an N-terminal cytochrome b5 domain that acts as the direct electron donor to the desaturase active site. The newly introduced 2-hydroxyl group has R-configuration. cf. EC 1.14.18.7, dihydroceramide fatty acyl 2-hydroxylase.

Orthologs:
* 4-hydroxysphinganine ceramide fatty acyl 2-hydroxylase (FA2H, SCS7, K19703): human FA2H; budding yeast SCS7

History:
* EC 1.14.18.6 created 2015

References:
* Mitchell AG and Martin CE. Fah1p, a Saccharomyces cerevisiae cytochrome b5 fusion protein, and its Arabidopsis thaliana homolog that lacks the cytochrome b5 domain both function in the alpha-hydroxylation of sphingolipid-associated very long chain fatty acids. J Biol Chem 272:28281-8 (1997) PMID:9353282
* Dunn TM et al. Synthesis of monohydroxylated inositolphosphorylceramide (IPC-C) in Saccharomyces cerevisiae requires Scs7p, a protein with both a cytochrome b5-like domain and a hydroxylase/desaturase domain. PMID:9559540
* Alderson NL et al. The human FA2H gene encodes a fatty acid 2-hydroxylase. J Biol Chem 279:48562-8 (2004) PMID:15337768
* Eckhardt M et al. A mammalian fatty acid hydroxylase responsible for the formation of alpha-hydroxylated galactosylceramide in myelin. Biochem J 388:245-54 (2005) PMID:15658937
* Guo L et al. Stereospecificity of fatty acid 2-hydroxylase and differential functions of 2-hydroxy fatty acid enantiomers. J Lipid Res 53:1327-35 (2012) PMID:22517924
